MGARP (Homo sapiens): relations recorded in Comparative Toxicogenomics Database
Pathway Commons computed the links between genes from records about chemicals. Many just mean that two genes share a chemical or a treatment in the cited papers.

MGARP has its expression controlled by INS [PMID 28628672]; NOG [PMID 27188386]; TGFB1 [PMID 30165855].
MGARP is affected by (-)-demecolcine [PMID 23649840]; (-)-epigallocatechin 3-gallate [PMID 22079256]; 17beta-estradiol [PMID 30165855]; 3-isobutyl-1-methyl-7H-xanthine [PMID 28628672]; 4,4'-sulfonyldiphenol [PMID 31601247]; Arsenic [PMID 25304211]; Licochalcone B [PMID 33647349]; aflatoxin B1 [PMID 27153756]; aldehyde [PMID 25014914]; all-trans-retinoic acid [PMID 21934132, 23724009]; alpha phellandrene [PMID 25075043]; aristolochic acid A [PMID 33212167]; benzo[a]pyrene [PMID 27901495]; bisphenol A [PMID 28628672, 31715268]; butan-1-ol [PMID 29432896]; butanal [PMID 26079696]; chromium(6+) [PMID 30690063]; cisplatin [PMID 27392435]; cobalt dichloride [PMID 19320972]; cyclosporin A [PMID 27989131]; cytarabine [PMID 21198554]; dexamethasone [PMID 28628672]; disodium selenite [PMID 18175754]; dorsomorphin [PMID 27188386]; entinostat [PMID 26272509, 27188386].
MGARP is affected by formaldehyde [PMID 23649840]; fulvestrant [PMID 31601247]; indometacin [PMID 28628672]; isobutanol [PMID 29432896]; mercury dibromide [PMID 27188386]; methyl methanesulfonate [PMID 23649840]; methylmercury chloride [PMID 23179753, 28001369]; mono(2-ethylhexyl) phthalate [PMID 36695872]; nickel sulfate [PMID 22714537]; pentanal [PMID 26079696]; phenylmercury acetate [PMID 26272509, 27188386]; potassium chromate [PMID 22079256, 22714537]; propanal [PMID 26079696]; silicon dioxide [PMID 23806026]; sunitinib [PMID 31533062]; trichostatin A [PMID 26705709, 27188386]; triclosan [PMID 30510588]; valproic acid [PMID 23179753, 24383497, 25979313, 26272509, 27188386, 28001369 and 1 more]; vorinostat [PMID 27188386].